Organism: Staphylococcus aureus (strain Mu50 / ATCC 700699)

Sub-pathway: carbamoyl phosphate from L-arginine
Step 1 of 2: Arginine deiminase, gene arcA (SAV2635), UniProt P63553, EC 3.5.3.6
  L-arginine + H2O = L-citrulline + NH4(+) [RHEA:19597]
  Location: Cytoplasm
  Evidence for the pathway: by sequence model
Step 2 of 2: Ornithine carbamoyltransferase, catabolic, gene arcB (SAV2634), UniProt P65601, EC 2.1.3.3
  carbamoyl phosphate + L-ornithine = L-citrulline + phosphate + H(+) [RHEA:19513]
  Location: Cytoplasm
  Function: Reversibly catalyzes the transfer of the carbamoyl group from carbamoyl phosphate (CP) to the N(epsilon) atom of ornithine (ORN) to produce L-citrulline.

Pathway: L-arginine degradation via ADI pathway (amino-acid degradation) in Staphylococcus aureus (strain Mu50 / ATCC 700699).
